MNXR199709: membrane dipeptidase

Reaction: PCTR2 + H2O = PCTR3 + glycine
Mass and charge balanced.
Compounds:
- PCTR2 (MNXM1130517; metacycM:CPD-25489), C27H39N2O6S, charge -1, SMILES CC/C=C\C[C@H](O)[C@@H](/C=C/C=C/C=C\C/C=C\C/C=C\CCC(=O)[O-])SC[C@H]([NH3+])C(=O)NCC(=O)[O-]
- H2O (WATER; mnx:WATER), H2O, charge 0, SMILES [H]O[H]
- PCTR3 (MNXM1130518; metacycM:CPD-25490), C25H36NO5S, charge -1, SMILES CC/C=C\C[C@H](O)[C@@H](/C=C/C=C/C=C\C/C=C\C/C=C\CCC(=O)[O-])SC[C@H]([NH3+])C(=O)[O-]
- glycine (MNXM29; chebi:57305), C2H5NO2, charge 0, SMILES [NH3+]CC(=O)[O-]
EC numbers: 3.4.13.19 (membrane dipeptidase)

The same reaction in each source database:
- MetaCyc RXN-23013: PCTR2 + H2O => PCTR3 + glycine
